ModelSEED biochemistry: EC 4.1.1 (part 2 of 3)

339 reactions.

orotidine-5'-phosphate carboxy-lyase (UMP-forming) (rxn00710): H+ + Orotidylic acid => CO2 + UMP. EC 4.1.1.23; KEGG R00965; MetaCyc OROTPDECARB-RXN; BiGG OMPDC, URA3; Rhea 11596, 11597, 11598, 11599; also called ODCase; OMP decarboxylase; OMP-DC; OMPdcase
UMP synthase (rxn28054): H+ + Orotidylic acid => CO2 + UMP. EC 4.1.1.23; KEGG R00965; MetaCyc OROTPDECARB-RXN; BiGG OMPDC, URA3; Rhea 11596, 11597, 11598, 11599; also called ODCase; OMP decarboxylase; OMP-DC; OMPdcase; obsolete duplicate of rxn00710, rxn38244
OROTPDECARB-RXN.e (rxn38244): H+ + Orotidylic acid => CO2 + UMP. EC 4.1.1.23; KEGG R00965; MetaCyc OROTPDECARB-RXN; BiGG OMPDC, URA3; Rhea 11596, 11597, 11598, 11599; also called ODCase; OMP decarboxylase; OMP-DC; OMPdcase; obsolete duplicate of rxn00710, rxn28054
2-Aminobenzoate carboxy-lyase (rxn00731): H+ + Anthranilate => CO2 + Aniline. EC 4.1.1.24; KEGG R00990; MetaCyc RXN-7927; Rhea 24730, 24731, 24732, 24733; also called aminobenzoate carboxy-lyase (aniline-forming); aminobenzoate decarboxylase
4-Aminobenzoate carboxy-lyase (rxn01356): H+ + ABEE => CO2 + Aniline. EC 4.1.1.24; KEGG R01860; MetaCyc AMINOBENZOATE-DECARBOXYLASE-RXN; Rhea 24200, 24201, 24202, 24203; also called aminobenzoate carboxy-lyase (aniline-forming); aminobenzoate decarboxylase
2-Aminobenzoate carboxy-lyase (rxn32329): H+ + Anthranilate => CO2 + Aniline. EC 4.1.1.24; KEGG R00990; MetaCyc RXN-7927; Rhea 24730, 24731, 24732, 24733; also called aminobenzoate carboxy-lyase (aniline-forming); aminobenzoate decarboxylase; obsolete duplicate of rxn00731, rxn32330
2-Aminobenzoate carboxy-lyase (rxn32330): H+ + Anthranilate => CO2 + Aniline. EC 4.1.1.24; KEGG R00990; MetaCyc RXN-7927; Rhea 24730, 24731, 24732, 24733; also called aminobenzoate carboxy-lyase (aniline-forming); aminobenzoate decarboxylase; obsolete duplicate of rxn00731, rxn32329
L-tyrosine carboxy-lyase (tyramine-forming) (rxn00529): H+ + L-Tyrosine => CO2 + Tyramine. EC 4.1.1.25, 4.1.1.28; KEGG R00736; MetaCyc TYROSINE-DECARBOXYLASE-RXN; Rhea 14345, 14346, 14347, 14348; also called L-(-)-tyrosine apodecarboxylase; L-Tyrosine carboxy-lyase; L-tyrosine carboxy-lyase; L-tyrosine decarboxylase
3,4-Dihydroxy-L-phenylalanine carboxy-lyase (rxn01499): H+ + L-Dopa => CO2 + Dopamine. EC 4.1.1.25, 4.1.1.28; KEGG R02080; MetaCyc RXN66-221; Rhea 12272, 12273, 12274, 12275; also called 3-Hydroxy-L-tyrosine carboxy-lyase; 5-hydroxytryptophan decarboxylase; DOPA decarboxylase; L-DOPA decarboxylase
R_L_tyrosine_carboxy_lyase__tyramine_forming_ (rxn31401): H+ + L-Tyrosine => CO2 + Tyramine. EC 4.1.1.25, 4.1.1.28; KEGG R00736; MetaCyc TYROSINE-DECARBOXYLASE-RXN; Rhea 14345, 14346, 14347, 14348; also called L-(-)-tyrosine apodecarboxylase; L-Tyrosine carboxy-lyase; L-tyrosine carboxy-lyase; L-tyrosine carboxy-lyase (tyramine-forming); obsolete duplicate of rxn00529
L-phenylalanine carboxy-lyase (phenylethylamine-forming) (rxn00497): L-Phenylalanine + H+ => CO2 + Phenethylamine. EC 4.1.1.28, 4.1.1.53; KEGG R00699; MetaCyc PHENYLALANINE-DECARBOXYLASE-RXN; BiGG PHYCBOXL; Rhea 19717, 19718, 19719, 19720; also called L-Phenylalanine carboxy-lyase; L-phenylalanine carboxy-lyase; L-phenylalanine decarboxylase; aromatic L-amino acid decarboxylase
5-Hydroxy-L-tryptophan decarboxy-lyase (rxn01948): H+ + 5-Hydroxy-L-tryptophan => CO2 + Serotonin. EC 4.1.1.28; KEGG R02701; Rhea 18533, 18534, 18535, 18536
5-Hydroxykynurenamine decarboxy-lyase (rxn03360): H+ + 5-Hydroxykynurenine => CO2 + 5-Hydroxykynurenamine. EC 4.1.1.28; KEGG R04909; Rhea 31219, 31220, 31221, 31222
aromatic-L-amino-acid decarboxylase (rxn26729): H+ + 5-HTP => CO2 + Serotonin. EC 4.1.1.28; MetaCyc RXN3DJ-170; also called 5-hydroxytryptophan decarboxylase; DOPA decarboxylase; L-DOPA decarboxylase; aromatic amino acid decarboxylase
N-((R)-Pantothenoyl)-L-cysteine carboxy-lyase (rxn02129): H+ + N-Pantothenoylcysteine => CO2 + Pantetheine. EC 4.1.1.30; KEGG R02972; BiGG PNCDC; Rhea 15077, 15078, 15079, 15080
pantothenylcysteine decarboxylase (rxn20504): H+ + D-Pantothenoyl-L-cysteine => CO2 + Pantetheine. EC 4.1.1.30; MetaCyc PANTOTHENOYLCYSTEINE-DECARBOXYLASE-RXN; also called N-[(R)-pantothenoyl]-L-cysteine carboxy-lyase; N-[(R)-pantothenoyl]-L-cysteine carboxy-lyase (pantetheine-forming); pantothenoylcysteine decarboxylase
phosphate:oxaloacetate carboxy-lyase (adding phosphate;phosphoenolpyruvate-forming) (rxn00251): H2O + CO2 + Phosphoenolpyruvate => Phosphate + Oxaloacetate + H+. EC 4.1.1.31; KEGG R00345; BiGG PPC; also called Orthophosphate:oxaloacetate carboxyl-lyase (phosphorylating); Phosphoenolpyruvate carboxylase; phosphoenolpyruvate carboxylase
phosphate:oxaloacetate carboxy-lyase (phosphorylating) (rxn20508): Phosphoenolpyruvate + H2CO3 => Phosphate + Oxaloacetate. EC 4.1.1.31; dG'0 -8.3 +/- 1.5 kcal/mol (dGPredictor); MetaCyc PEPCARBOX-RXN; Rhea 28370, 28371, 28372, 28373; also called PEP carboxylase; PEPC; PEPCase; phosphate:oxaloacetate carboxy-lyase (adding phosphate, phosphoenolpyruvate-forming)
Phosphoenolpyruvate carboxylase (rxn32421): H2O + CO2 + Phosphoenolpyruvate => Phosphate + Oxaloacetate + H+. EC 4.1.1.31; KEGG R00345; BiGG PPC; also called Orthophosphate:oxaloacetate carboxyl-lyase (phosphorylating); phosphate:oxaloacetate carboxy-lyase (adding phosphate;phosphoenolpyruvate-forming); obsolete duplicate of rxn00251
GTP:oxaloacetate carboxy-lyase (adding GTP;phosphoenolpyruvate-forming) (rxn00305): Oxaloacetate + GTP <=> CO2 + GDP + Phosphoenolpyruvate. EC 4.1.1.32; KEGG R00431; MetaCyc 4.1.1.32-RXN; BiGG PEPCK_re; Rhea 10388, 10389, 10390, 10391; also called GTP:oxaloacetate carboxy-lyase (adding GTP, phosphoenolpyruvate-forming); GTP:oxaloacetate carboxy-lyase (transphosphorylating); PEP carboxylase; phosphoenolpyruvate carboxykinase
ITP:oxaloacetate carboxy-lyase (adding ITP; phosphoenolpyruvate-forming) (rxn00519): Oxaloacetate + ITP <=> CO2 + Phosphoenolpyruvate + IDP. EC 4.1.1.32; KEGG R00726; MetaCyc RXN-12481; Rhea 64864, 64865, 64866, 64867; also called ITP:oxaloacetate carboxy-lyase (adding ITP; phosphoenolpyruvate-forming); ITP:oxaloacetate carboxy-lyase (transphosphorylating)
ATP:(R)-5-diphosphomevalonate carboxy-lyase (adding ATP; isopentenyl-diphosphate-forming) (rxn00829): ATP + 5-diphosphomevalonate => ADP + Phosphate + CO2 + H+ + Isopentenyldiphosphate. EC 4.1.1.33; KEGG R01121; MetaCyc DIPHOSPHOMEVALONTE-DECARBOXYLASE-RXN; BiGG DPMVD, MVD1; Rhea 23732, 23733, 23734, 23735; also called 5-pyrophosphomevalonate decarboxylase; ATP:(R)-5-diphosphomevalonate carboxy-lyase (adding ATP, isopentenyl-diphosphate-forming); ATP:(R)-5-diphosphomevalonate carboxy-lyase (adding ATP; isopentenyl-diphosphate-forming)
5-diphosphomevalonate carboxylyase (rxn13772): CO2 + Isopentenyl phosphate => 5-phosphomevalonate. EC 4.1.1.33; not balanced as written (MI:H:-1/O:-1|CI:1)
3-Dehydro-L-gulonate carboxy-lyase (rxn01393): H+ + 3-Dehydro-L-gulonate => CO2 + L-Lyxulose. EC 4.1.1.34; KEGG R01905; MetaCyc DEHYDRO-L-GULONATE-DECARBOXYLASE-RXN; Rhea 11084, 11085, 11086, 11087; also called 3-dehydro-L-gulonate carboxy-lyase (L-xylulose-forming); 3-keto-L-gulonate decarboxylase; dehydro-L-gulonate decarboxylase; keto-L-gulonate decarboxylase
UDP-D-glucuronate carboxy-lyase (UDP-D-xylose-forming) (rxn01007): H+ + UDPglucuronate => CO2 + UDP-xylose. EC 4.1.1.35; KEGG R01384; MetaCyc UDP-GLUCURONATE-DECARBOXYLASE-RXN; Rhea 23916, 23917, 23918, 23919; also called UDP-D-glucuronate carboxy-lyase; UDP-glucuronate decarboxylase; uridine-diphosphoglucuronate decarboxylase
UDP-glucuronate decarboxylase (rxn27409): H+ + UDPglucuronate => CO2 + UDP-xylose. EC 4.1.1.35; KEGG R01384; MetaCyc UDP-GLUCURONATE-DECARBOXYLASE-RXN; Rhea 23916, 23917, 23918, 23919; also called UDP-D-glucuronate carboxy-lyase; UDP-D-glucuronate carboxy-lyase (UDP-D-xylose-forming); uridine-diphosphoglucuronate decarboxylase; obsolete duplicate of rxn01007, rxn27410, rxn32977, rxn32978
UDP-glucuronate decarboxylase (rxn27410): H+ + UDPglucuronate => CO2 + UDP-xylose. EC 4.1.1.35; KEGG R01384; MetaCyc UDP-GLUCURONATE-DECARBOXYLASE-RXN; Rhea 23916, 23917, 23918, 23919; also called UDP-D-glucuronate carboxy-lyase; UDP-D-glucuronate carboxy-lyase (UDP-D-xylose-forming); uridine-diphosphoglucuronate decarboxylase; obsolete duplicate of rxn01007, rxn27409, rxn32977, rxn32978
UDP-glucuronate decarboxylase (rxn32977): H+ + UDPglucuronate => CO2 + UDP-xylose. EC 4.1.1.35; KEGG R01384; MetaCyc UDP-GLUCURONATE-DECARBOXYLASE-RXN; Rhea 23916, 23917, 23918, 23919; also called UDP-D-glucuronate carboxy-lyase; UDP-D-glucuronate carboxy-lyase (UDP-D-xylose-forming); uridine-diphosphoglucuronate decarboxylase; obsolete duplicate of rxn01007, rxn27409, rxn27410, rxn32978
UDP-glucuronate decarboxylase (rxn32978): H+ + UDPglucuronate => CO2 + UDP-xylose. EC 4.1.1.35; KEGG R01384; MetaCyc UDP-GLUCURONATE-DECARBOXYLASE-RXN; Rhea 23916, 23917, 23918, 23919; also called UDP-D-glucuronate carboxy-lyase; UDP-D-glucuronate carboxy-lyase (UDP-D-xylose-forming); uridine-diphosphoglucuronate decarboxylase; obsolete duplicate of rxn01007, rxn27409, rxn27410, rxn32977
N-[(R)-4'-Phosphopantothenoyl]-L-cysteine carboxy-lyase (rxn02341): H+ + (R)-4'-Phosphopantothenoyl-L-cysteine => CO2 + Phosphopantetheine. EC 4.1.1.36; KEGG R03269; MetaCyc P-PANTOCYSDECARB-RXN; BiGG PPCDC, U93; Rhea 16793, 16794, 16795, 16796; also called 4-phosphopantothenoyl-L-cysteine decarboxylase; 4-phosphopantotheoylcysteine decarboxylase; N-[(R)-4'-phosphopantothenoyl]-L-cysteine carboxy-lyase (pantotheine-4'-phosphate-forming); PPC-decarboxylase
Uroporphyrinogen-III carboxy-lyase (rxn02288): 4 H+ + UroporphyrinogenIII => 4 CO2 + CoproporphyrinogenIII. EC 4.1.1.37; KEGG R03197; MetaCyc UROGENDECARBOX-RXN; BiGG UPPDC1; Rhea 19865, 19866, 19867, 19868; also called porphyrinogen carboxy-lyase; porphyrinogen decarboxylase; uroporphyrinogen III decarboxylase; uroporphyrinogen decarboxylase
Uroporphyrinogen I carboxy-lyase (rxn03384): 4 H+ + UroporphyrinogenI => 4 CO2 + CoproporphyrinogenI. EC 4.1.1.37; KEGG R04972; MetaCyc RXN-10642; BiGG UPPDC2; Rhea 31239, 31240, 31241, 31242; also called uroporphyrinogen decarboxylase (uroporphyrinogen I); uroporphyrinogendecarboxylase-uroporphyrinogenI
uroporphyrinogen III decarboxylase (rxn27432): 4 H+ + UroporphyrinogenIII => 4 CO2 + CoproporphyrinogenIII. EC 4.1.1.37; KEGG R03197; MetaCyc UROGENDECARBOX-RXN; BiGG UPPDC1; Rhea 19865, 19866, 19867, 19868; also called Uroporphyrinogen-III carboxy-lyase; porphyrinogen carboxy-lyase; porphyrinogen decarboxylase; uroporphyrinogen decarboxylase; obsolete duplicate of rxn02288
RXN-10642.d (rxn35415): 4 H+ + UroporphyrinogenI => 4 CO2 + CoproporphyrinogenI. EC 4.1.1.37; KEGG R04972; MetaCyc RXN-10642; BiGG UPPDC2; Rhea 31239, 31240, 31241, 31242; also called Uroporphyrinogen I carboxy-lyase; uroporphyrinogen decarboxylase (uroporphyrinogen I); uroporphyrinogendecarboxylase-uroporphyrinogenI; obsolete duplicate of rxn03384
diphosphate:oxaloacetate carboxy-lyase (transphosphorylating;phosphoenolpyruvate-forming) (rxn00252): PPi + Oxaloacetate <=> Phosphate + CO2 + Phosphoenolpyruvate. EC 4.1.1.38; KEGG R00346; MetaCyc 4.1.1.38-RXN; Rhea 22356, 22357, 22358, 22359; also called PEP carboxykinase; PEP carboxylase; PEP carboxyphosphotransferase; PEPCTrP
Phosphoenolpyruvate carboxykinase (pyrophosphate) (rxn32297): PPi + Oxaloacetate <=> Phosphate + CO2 + Phosphoenolpyruvate. EC 4.1.1.38; KEGG R00346; MetaCyc 4.1.1.38-RXN; Rhea 22356, 22357, 22358, 22359; also called PEP carboxykinase; PEP carboxylase; PEP carboxyphosphotransferase; PEPCTrP; obsolete duplicate of rxn00252, rxn32299, rxn32303
Phosphoenolpyruvate carboxykinase (pyrophosphate) (rxn32299): PPi + Oxaloacetate <=> Phosphate + CO2 + Phosphoenolpyruvate. EC 4.1.1.38; KEGG R00346; MetaCyc 4.1.1.38-RXN; Rhea 22356, 22357, 22358, 22359; also called PEP carboxykinase; PEP carboxylase; PEP carboxyphosphotransferase; PEPCTrP; obsolete duplicate of rxn00252, rxn32297, rxn32303
Phosphoenolpyruvate carboxykinase (pyrophosphate) (rxn32303): PPi + Oxaloacetate <=> Phosphate + CO2 + Phosphoenolpyruvate. EC 4.1.1.38; KEGG R00346; MetaCyc 4.1.1.38-RXN; Rhea 22356, 22357, 22358, 22359; also called PEP carboxykinase; PEP carboxylase; PEP carboxyphosphotransferase; PEPCTrP; obsolete duplicate of rxn00252, rxn32297, rxn32299
3-phospho-D-glycerate carboxy-lyase (dimerizing; D-ribulose-1,5-bisphosphate-forming) (rxn00018): H2O + CO2 + D-Ribulose 1,5-bisphosphate <=> 2 H+ + 2 3-Phosphoglycerate. EC 4.1.1.39; KEGG R00024; MetaCyc RIBULOSE-BISPHOSPHATE-CARBOXYLASE-RXN; BiGG RBPC; Rhea 23124, 23125, 23126, 23127; also called 3-phospho-D-glycerate carboxy-lyase (dimerizing); 3-phospho-D-glycerate carboxy-lyase (dimerizing, D-ribulose-1,5-bisphosphate-forming); 3-phospho-D-glycerate carboxy-lyase (dimerizing; D-ribulose-1,5-bisphosphate-forming)
ribulose diphosphate carboxylase/oxygenase (rxn20788): 2 H+ + 2 3-Phosphoglycerate <=> H2O + CO2 + D-Ribulose 1,5-bisphosphate. EC 4.1.1.39; KEGG R00024; MetaCyc RIBULOSE-BISPHOSPHATE-CARBOXYLASE-RXN; BiGG RBPC; Rhea 23124, 23125, 23126, 23127; also called 3-phospho-D-glycerate carboxy-lyase (dimerizing); 3-phospho-D-glycerate carboxy-lyase (dimerizing, D-ribulose-1,5-bisphosphate-forming); 3-phospho-D-glycerate carboxy-lyase (dimerizing; D-ribulose-1,5-bisphosphate-forming); obsolete duplicate of rxn00018, rxn38286
RIBULOSE-BISPHOSPHATE-CARBOXYLASE-RXN (rxn30767): CO2 + D-Ribulose 1,5-bisphosphate => 2 3-Phosphoglycerate. EC 4.1.1.39; also called Ribulose-bisphosphate Carboxylase; not balanced as written (MI:O:1|CI:-2)
Ribulose-bisphosphate Carboxylase (rxn33875): CO2 + D-Ribulose 1,5-bisphosphate => 2 3-Phosphoglycerate. EC 4.1.1.39; also called RIBULOSE-BISPHOSPHATE-CARBOXYLASE-RXN; not balanced as written (MI:O:1|CI:-2); obsolete duplicate of rxn30767
RIBULOSE-BISPHOSPHATE-CARBOXYLASE-RXN.n (rxn38286): H2O + CO2 + D-Ribulose 1,5-bisphosphate <=> 2 H+ + 2 3-Phosphoglycerate. EC 4.1.1.39; KEGG R00024; MetaCyc RIBULOSE-BISPHOSPHATE-CARBOXYLASE-RXN; BiGG RBPC; Rhea 23124, 23125, 23126, 23127; also called 3-phospho-D-glycerate carboxy-lyase (dimerizing); 3-phospho-D-glycerate carboxy-lyase (dimerizing, D-ribulose-1,5-bisphosphate-forming); 3-phospho-D-glycerate carboxy-lyase (dimerizing; D-ribulose-1,5-bisphosphate-forming); obsolete duplicate of rxn00018, rxn20788
hydroxypyruvate carboxy-lyase (glycolaldehyde-forming) (rxn01014): H+ + Hydroxypyruvate => CO2 + Glycolaldehyde. EC 4.1.1.40; dG'0 -4.1 +/- 0.8 kcal/mol (Group contribution); KEGG R01393; MetaCyc HYDROXYPYRUVATE-DECARBOXYLASE-RXN; Rhea 20561, 20562, 20563, 20564; also called Hydroxypyruvate carboxy-lyase; hydroxypyruvate carboxy-lyase; hydroxypyruvate decarboxylase
(S)-methylmalonyl-CoA carboxy-lyase (propanoyl-CoA-forming) (rxn00672): H+ + D-methylmalonyl-CoA => CO2 + Propionyl-CoA. EC 4.1.1.41, 4.1.1.94, 7.2.4.3; KEGG R00923; MetaCyc METHYLMALONYL-COA-DECARBOXYLASE-RXN, RXN-19738; BiGG MMCD; Rhea 61340, 61341, 61342, 61343; also called (S)-2-Methyl-3-oxopropanoyl-CoA carboxy-lyase; (S)-2-methyl-3-oxopropanoyl-CoA carboxy-lyase [incorrect]; (S)-methylmalonyl-CoA carboxy-lyase; Methylmalonyl-CoA decarboxylase
methylmalonyl-CoA carboxy-lyase (rxn15539): H+ + L-methylmalonyl-CoA => CO2 + Propionyl-CoA. EC 4.1.1.41, 4.1.1.9, 4.1.1.M5; KEGG R05373; MetaCyc RXN0-310; Rhea 27666, 27667, 27668, 27669
Carnitine carboxy-lyase (rxn01728): H+ + Carnitine => CO2 + 2-Methylcholine. EC 4.1.1.42; KEGG R02398; MetaCyc CARNITINE-DECARBOXYLASE-RXN; also called carnitine carboxy-lyase (2-methylcholine-forming); carnitine decarboxylase
Carnitine carboxy-lyase (rxn15331): H+ + Carnitine => CO2 + 2-Methylcholine. EC 4.1.1.42; KEGG R02398; MetaCyc CARNITINE-DECARBOXYLASE-RXN; also called carnitine carboxy-lyase (2-methylcholine-forming); carnitine decarboxylase; obsolete duplicate of rxn01728
Carnitine carboxy-lyase (rxn15332): H+ + D-Carnitine => CO2 + 2-Methylcholine. EC 4.1.1.42; KEGG R02398
3-(indol-3-yl)pyruvate carboxy-lyase [(2-indol-3-yl)acetaldehyde-forming] (rxn01450): H+ + Indolepyruvate <=> CO2 + Indoleacetaldehyde. EC 4.1.1.43, 4.1.1.74; KEGG R01974; MetaCyc 4.1.1.74-RXN; BiGG INDPYRD; Rhea 18017, 18018, 18019, 18020; also called 3-(indol-3-yl)pyruvate carboxy-lyase; Indol-3-yl-pyruvate carboxy-lyase; Indole-3-pyruvate carboxylase; Indole-3-pyruvate decarboxylase
indolepyruvate decarboxylase (rxn18925): H+ + Indolepyruvate <=> CO2 + Indoleacetaldehyde. EC 4.1.1.43, 4.1.1.74; KEGG R01974; MetaCyc 4.1.1.74-RXN; BiGG INDPYRD; Rhea 18017, 18018, 18019, 18020; also called 3-(indol-3-yl)pyruvate carboxy-lyase; 3-(indol-3-yl)pyruvate carboxy-lyase [(2-indol-3-yl)acetaldehyde-forming]; Indol-3-yl-pyruvate carboxy-lyase; Indole-3-pyruvate carboxylase; obsolete duplicate of rxn01450
4-Carboxymuconolactone carboxy-lyase (rxn02483): 4-Carboxymuconolactone => CO2 + 3-oxoadipate-enol-lactone. EC 4.1.1.44; KEGG R03470; MetaCyc 4-CARBOXYMUCONOLACTONE-DECARBOXYLASE-RXN; BiGG 4CMLCL-kt, CMLDC, PCAC; Rhea 23348, 23349, 23350, 23351; also called (R)-2-carboxy-2,5-dihydro-5-oxofuran-2-acetate carboxy-lyase (4,5-dihydro-5-oxofuran-2-acetate-forming); 2-carboxy-2,5-dihydro-5-oxofuran-2-acetate carboxy-lyase (4,5-dihydro-5-oxofuran-2-acetate-forming); 4-carboxymuconolactone decarboxylase; gamma-4-carboxymuconolactone decarboxylase
2-Amino-3-carboxymuconate semialdehyde carboxy-lyase (rxn03003): H+ + 2-Amino-3-carboxymuconate semialdehyde => CO2 + 2-Aminomuconate semialdehyde. EC 4.1.1.45; KEGG R04323; MetaCyc AMINO-CARBOXYMUCONATE-SEMIALDEHYDE-RXN; BiGG PCLAD, U54; also called 2-amino-3-(3-oxoprop-1-en-1-yl)but-2-enedioate carboxy-lyase; 2-amino-3-(3-oxoprop-1-en-1-yl)but-2-enedioate carboxy-lyase (2-aminomuconate-semialdehyde-forming); 2-amino-3-(3-oxoprop-2-enyl)but-2-enedioate carboxy-lyase; Picolinic acid decarboxylase
2,3-dihydroxybenzoate carboxy-lyase (rxn00592): H+ + 2,3-Dihydroxybenzoate => CO2 + Catechol. EC 4.1.1.46; KEGG R00821; MetaCyc O-PYROCATECHUATE-DECARBOXYLASE-RXN; Rhea 21492, 21493, 21494, 21495; also called 2,3-dihydroxybenzoate carboxy-lyase (catechol-forming); o-pyrocatechuate decarboxylase
glyoxylate carboxy-lyase (dimerizing; tartronate-semialdehyde-forming) (rxn00010): 2 Glyoxalate + H+ <=> CO2 + Tartronate semialdehyde. EC 4.1.1.47; dG'0 -9.6 +/- 1.3 kcal/mol (Group contribution); KEGG R00013; MetaCyc GLYOCARBOLIG-RXN; BiGG GLXCBL, GLXCL; Rhea 10136, 10137, 10138, 10139; also called Glyoxylate carboxy-lyase (dimerizing); glyoxalate carboligase; glyoxylate carbo-ligase; glyoxylate carboxy-lyase (dimerizing)
1-(2-Carboxyphenylamino)-1-deoxy-D-ribulose-5-phosphate carboxy-lyase(cyclizing) (rxn02507): H+ + 1-(2-carboxyphenylamino)-1-deoxyribulose 5-phosphate => H2O + CO2 + Indoleglycerol phosphate. EC 4.1.1.48; KEGG R03508; MetaCyc IGPSYN-RXN; Rhea 23476, 23477, 23478, 23479; also called 1-(2-Carboxyphenylamino)-1-deoxy-D-ribulose-5-phosphate; 1-(2-carboxyphenylamino)-1-deoxy-D-ribulose-5-phosphate carboxy-lyase (cyclizing); 1-(2-carboxyphenylamino)-1-deoxy-D-ribulose-5-phosphate carboxy-lyase [cyclizing, 1-C-(indol-3-yl)glycerol-3-phosphate-forming]; IGPS
indole-3-glycerol-phosphate synthase (rxn30035): 2 H+ + 1-(2-carboxyphenylamino)-1-deoxyribulose 5-phosphate <=> H2O + CO2 + C'-(3-Indolyl)-glycerol 3-phosphate. EC 4.1.1.48; BiGG IGPS, TRP3_2
IGPSYN-RXN.d (rxn33706): H+ + 1-(2-carboxyphenylamino)-1-deoxyribulose 5-phosphate => H2O + CO2 + Indoleglycerol phosphate. EC 4.1.1.48; KEGG R03508; MetaCyc IGPSYN-RXN; Rhea 23476, 23477, 23478, 23479; also called 1-(2-Carboxyphenylamino)-1-deoxy-D-ribulose-5-phosphate; 1-(2-Carboxyphenylamino)-1-deoxy-D-ribulose-5-phosphate carboxy-lyase(cyclizing); 1-(2-carboxyphenylamino)-1-deoxy-D-ribulose-5-phosphate carboxy-lyase (cyclizing); 1-(2-carboxyphenylamino)-1-deoxy-D-ribulose-5-phosphate carboxy-lyase [cyclizing, 1-C-(indol-3-yl)glycerol-3-phosphate-forming]; obsolete duplicate of rxn02507
Indole-3-glycerol Phosphate Synthase (rxn33993): -(o-carboxyphenylamino)-1'-deoxyribulose-5'-phosphate <=> H2O + CO2 + Indoleglycerol phosphate. EC 4.1.1.48; not balanced as written (CPDFORMERROR)
indole-3-glycerol-phosphate synthase (rxn35361): 2 H+ + 1-(2-carboxyphenylamino)-1-deoxyribulose 5-phosphate <=> H2O + CO2 + C'-(3-Indolyl)-glycerol 3-phosphate. EC 4.1.1.48; BiGG IGPS, TRP3_2; obsolete duplicate of rxn30035
ATP:oxaloacetate carboxy-lyase (transphosphorylating;phosphoenolpyruvate-forming) (rxn00247): ATP + Oxaloacetate <=> ADP + CO2 + Phosphoenolpyruvate. EC 4.1.1.49; KEGG R00341; MetaCyc PEPCARBOXYKIN-RXN; BiGG PCK1, PPCK, PPCKr; Rhea 18617, 18618, 18619, 18620; also called ATP:oxaloacetate carboxy-lyase (transphosphorylating); ATP:oxaloacetate carboxy-lyase (transphosphorylating, phosphoenolpyruvate-forming); PEP carboxykinase; PEP carboxylase
phosphoenolpyruvate carboxykinase, mitochondria (rxn35519): ATP + Oxaloacetate <=> ADP + CO2 + Phosphoenolpyruvate. EC 4.1.1.49; KEGG R00341; MetaCyc PEPCARBOXYKIN-RXN; BiGG PCK1, PPCK, PPCKr; Rhea 18617, 18618, 18619, 18620; also called ATP:oxaloacetate carboxy-lyase (transphosphorylating); ATP:oxaloacetate carboxy-lyase (transphosphorylating, phosphoenolpyruvate-forming); ATP:oxaloacetate carboxy-lyase (transphosphorylating;phosphoenolpyruvate-forming); PEP carboxykinase; obsolete duplicate of rxn00247
S-adenosyl-L-methionine carboxy-lyase [(5-deoxy-5-adenosyl)(3-aminopropyl)methylsulfonium-forming] (rxn00127): S-Adenosyl-L-methionine + H+ => CO2 + S-Adenosylmethioninamine. EC 4.1.1.50; KEGG R00178; MetaCyc SAMDECARB-RXN; BiGG ADMDC, ADMDCr, SPE2; Rhea 15981, 15982, 15983, 15984; also called Adenosylmethionine decarboxylase; Adenosylmethioninedecarboxylase; S-Adenosyl-L-methionine carboxy-lyase; S-adenosyl-L-methionine carboxy-lyase
Adenosylmethionine decarboxylase (rxn32132): S-Adenosyl-L-methionine + H+ => CO2 + S-Adenosylmethioninamine. EC 4.1.1.50; KEGG R00178; MetaCyc SAMDECARB-RXN; BiGG ADMDC, ADMDCr, SPE2; Rhea 15981, 15982, 15983, 15984; also called Adenosylmethioninedecarboxylase; S-Adenosyl-L-methionine carboxy-lyase; S-adenosyl-L-methionine carboxy-lyase; S-adenosyl-L-methionine carboxy-lyase [(5-deoxy-5-adenosyl)(3-aminopropyl)methylsulfonium-forming]; obsolete duplicate of rxn00127
3-Hydroxy-2-methylpyridine-4,5-dicarboxylate 4-carboxy-lyase (rxn02477): H+ + 3-Hydroxy-2-methylpyridine-4,5-dicarboxylate => CO2 + 3-Hydroxy-2-methylpyridine-5-carboxylate. EC 4.1.1.51; KEGG R03461; MetaCyc 4.1.1.51-RXN; Rhea 13669, 13670, 13671, 13672; also called 3-hydroxy-2-methylpyridine-4,5-dicarboxylate 4-carboxy-lyase (3-hydroxy-2-methylpyridine-5-carboxylate-forming); 3-hydroxy-2-methylpyridine-4,5-dicarboxylate 4-decarboxylase
6-Methylsalicylate carboxy-lyase (rxn02546): H+ + 6-Methylsalicylate => CO2 + m-Cresol. EC 4.1.1.52; KEGG R03567; MetaCyc 6-METHYLSALICYLATE-DECARBOXYLASE-RXN; Rhea 23112, 23113, 23114, 23115; also called 6-MSA decarboxylase; 6-methylsalicylate carboxy-lyase (3-methylphenol-forming); 6-methylsalicylate decarboxylase; 6-methylsalicylic acid (2,6-cresotic acid) decarboxylase
Dihydroxyfumarate carboxy-lyase (rxn02242): H+ + Dihydroxyfumarate => CO2 + Tartronate semialdehyde. EC 4.1.1.54; KEGG R03127; MetaCyc DIHYDROXYFUMARATE-DECARBOXYLASE-RXN; Rhea 13845, 13846, 13847, 13848; also called dihydroxyfumarate carboxy-lyase (tartronate-semialdehyde-forming); dihydroxyfumarate decarboxylase
4,5-Dihydroxyphthalate carboxy-lyase (3,4-dihydroxybenzoate-forming) (rxn01196): H+ + 4,5-Dihydroxyphthalate <=> CO2 + Protocatechuate. EC 4.1.1.55; KEGG R01635; MetaCyc 45-DIHYDROXYPHTHALATE-DECARBOXYLASE-RXN; Rhea 24184, 24185, 24186, 24187; also called 4,5-Dihydroxyphthalate carboxy-lyase; 4,5-dihydroxyphthalate carboxy-lyase; 4,5-dihydroxyphthalate decarboxylase
4-Hydroxyphthalate carboxy-lyase (rxn03676): H+ + 4-Hydroxyphthalate <=> CO2 + 3-Hydroxybenzoate. EC 4.1.1.55; KEGG R05375
3-Oxododecanoate carboxy-lyase (rxn02661): H+ + 3-Oxododecanoate => CO2 + 2-Undecanone. EC 4.1.1.56; KEGG R03747; MetaCyc 3-OXOLAURATE-DECARBOXYLASE-RXN; Rhea 13385, 13386, 13387, 13388; also called 3-oxododecanoate carboxy-lyase (2-undecanone-forming); 3-oxolaurate decarboxylase; beta-ketoacyl decarboxylase; beta-ketolaurate decarboxylase
unnamed reaction (rxn41223): H+ + 3-keto palmitic acid => CO2 + 2-pentadecanone. EC 4.1.1.56; MetaCyc RXN-15283
L-methionine carboxy-lyase (3-methylthiopropanamine-forming) (rxn00458): L-Methionine + H+ => CO2 + 3-Methylthiopropanamine. EC 4.1.1.57; KEGG R00656; MetaCyc METHIONINE-DECARBOXYLASE-RXN; Rhea 17757, 17758, 17759, 17760; also called L-Methionine carboxy-lyase; L-methionine carboxy-lyase; L-methionine decarboxylase; methionine decarboxylase
Orsellinate carboxy-lyase (rxn02032): H+ + Orsellinate => CO2 + Orcinol. EC 4.1.1.58; KEGG R02831; MetaCyc ORSELLINATE-DECARBOXYLASE-RXN; Rhea 16733, 16734, 16735, 16736; also called 2,4-dihydroxy-6-methylbenzoate carboxy-lyase (orcinol-forming); orsellinate decarboxylase
Gallate carboxy-lyase (rxn02324): H+ + Gallate => CO2 + Pyrogallol. EC 4.1.1.59; KEGG R03247; MetaCyc GALLATE-DECARBOXYLASE-RXN; Rhea 12749, 12750, 12751, 12752; also called 3,4,5-trihydroxybenzoate carboxy-lyase (pyrogallol-forming); gallate decarboxylase; gallic acid decarboxylase
Stipitatonate carboxy-lyase (decyclizing) (rxn02656): H2O + Stipitatonate => CO2 + H+ + Stipitatate. EC 4.1.1.60; KEGG R03739; MetaCyc STIPITATONATE-DECARBOXYLASE-RXN; Rhea 13885, 13886, 13887, 13888; also called stipitatonate carboxy-lyase (decyclizing, stipitatate-forming); stipitatonate decarboxylase
stipitatonate carboxy-lyase (decyclizing, stipitatate-forming) (rxn06467): H2O + Stipitatonate => CO2 + H+ + Stipitatate. EC 4.1.1.60; KEGG R03739; MetaCyc STIPITATONATE-DECARBOXYLASE-RXN; Rhea 13885, 13886, 13887, 13888; also called Stipitatonate carboxy-lyase (decyclizing); stipitatonate carboxy-lyase (decyclizing); stipitatonate decarboxylase; obsolete duplicate of rxn02656
unnamed reaction (rxn40780): H2O + 4,5,6-trihydroxy-3-oxo-1,4,6-cycloheptatriene-1-carboxylate => CO2 + puberulate. EC 4.1.1.60; MetaCyc RXN-16832
4-hydroxybenzoate carboxy-lyase (phenol-forming) (rxn00921): H+ + 4-Hydroxybenzoate => CO2 + Phenol. EC 4.1.1.61; KEGG R01238; MetaCyc 4-HYDROXYBENZOATE-DECARBOXYLASE-RXN; Rhea 10876, 10877, 10878, 10879; also called 4-Hydroxybenzoate carboxy-lyase; 4-hydroxybenzoate carboxy-lyase; 4-hydroxybenzoate decarboxylase; p-hydroxybenzoate decarboxylase
Gentisate carboxy-lyase (rxn01803): H+ + Gentisate => CO2 + Quinol. EC 4.1.1.62; KEGG R02489; MetaCyc GENTISATE-DECARBOXYLASE-RXN; Rhea 21312, 21313, 21314, 21315; also called 2,5-dihydroxybenzoate carboxy-lyase (hydroquinone-forming); 2,5-dihydroxybenzoate decarboxylase; gentisate decarboxylase
3,4-dihydroxybenzoate carboxy-lyase (catechol-forming) (rxn00593): H+ + Protocatechuate => CO2 + Catechol. EC 4.1.1.63; KEGG R00822; MetaCyc PROTOCATECHUATE-DECARBOXYLASE-RXN; Rhea 22416, 22417, 22418, 22419; also called 3,4-dihydrobenzoate decarboxylase; Protocatechuate carboxy-lyase; protocatechuate carboxy-lyase; protocatechuate decarboxylase
2,2-Dialkylglycine carboxylyase(amino-transferring) (rxn06509): Pyruvate + H+ + 2,2-Dialkylglycine <=> CO2 + L-Alanine + Dialkyl ketone. EC 4.1.1.64; KEGG R03854; MetaCyc 4.1.1.64-RXN; also called 2,2-dialkyl-2-amino acid-pyruvate aminotransferase; 2,2-dialkylglycine carboxy-lyase (amino-transferring); 2,2-dialkylglycine carboxy-lyase (amino-transferring, L-alanine-forming); 2,2-dialkylglycine decarboxylase (pyruvate)
Phsophatidyl-L-serine carboxy-lyase (rxn06090): H+ + ps_BS <=> CO2 + Phosphatidylethanolamine. EC 4.1.1.65; KEGG R02055; BiGG PSD; also called Phosphatidylserine decarboxylase
Phosphatidylserine decarboxylase (n-C12:0) (rxn09197): 2 H+ + phosphatidylserine didodecanoyl <=> CO2 + phosphatidylethanolamine didodecanoyl. EC 4.1.1.65; BiGG PSD120
Phosphatidylserine decarboxylase (n-C14:0) (rxn09198): 2 H+ + phosphatidylserine ditetradecanoyl <=> CO2 + phosphatidylethanolamine ditetradecanoyl. EC 4.1.1.65; BiGG PSD140
Phosphatidylserine decarboxylase (n-C14:1) (rxn09199): 2 H+ + phosphatidylserine ditetradec-7-enoyl <=> CO2 + phosphatidylethanolamine ditetradec-7-enoyl. EC 4.1.1.65; BiGG PSD141
Phosphatidylserine decarboxylase (n-C16:0) (rxn09200): 2 H+ + phosphatidylserine dihexadecanoyl <=> CO2 + phosphatidylethanolamine dihexadecanoyl. EC 4.1.1.65; BiGG PSD160
Phosphatidylserine decarboxylase (n-C16:1) (rxn09201): 2 H+ + phosphatidylserine dihexadec-9-enoyl <=> CO2 + phosphatidylethanolamine dihexadec-9enoyl. EC 4.1.1.65; BiGG PSD161
Phosphatidylserine decarboxylase (n-C18:0) (rxn09202): 2 H+ + phosphatidylserine dioctadecanoyl <=> CO2 + phosphatidylethanolamine dioctadecanoyl. EC 4.1.1.65; BiGG PSD180
Phosphatidylserine decarboxylase (n-C18:1) (rxn09203): 2 H+ + phosphatidylserine dioctadec-11-enoyl <=> CO2 + phosphatidylethanolamine dioctadec-11-enoyl. EC 4.1.1.65; BiGG PSD181
Phosphatidylserine decarboxylase (Ecoli) (rxn10110): H+ + phosphatidylserine (Ecoli) <=> CO2 + Phosphatidylethanolamine (Ecoli). EC 4.1.1.65; BiGG PSD_EC
isoheptadecanoyl-phosphatidylserine decarboxylase (rxn10232): 2 H+ + Diisoheptadecanoylphosphatidylserine <=> CO2 + Diisoheptadecanoylphosphatidylethanolamine. EC 4.1.1.65
anteisoheptadecanoyl-phosphatidylserine decarboxylase (rxn10233): 2 H+ + Dianteisoheptadecanoylphosphatidylserine <=> CO2 + Dianteisoheptadecanoylphosphatidylethanolamine. EC 4.1.1.65
isotetradecanoyl-phosphatidylserine decarboxylase (rxn10234): 2 H+ + Diisotetradecanoylphosphatidylserine <=> CO2 + Diisotetradecanoylphosphatidylethanolamine. EC 4.1.1.65
isopentadecanoyl-phosphatidylserine decarboxylase (rxn10235): 2 H+ + Diisopentadecanoylphosphatidylserine <=> CO2 + Diisopentadecanoylphosphatidylethanolamine. EC 4.1.1.65
anteisopentadecanoyl-phosphatidylserine decarboxylase (rxn10236): 2 H+ + Dianteisopentadecanoylphosphatidylserine <=> CO2 + Dianteisopentadecanoylphosphatidylethanolamine. EC 4.1.1.65
isohexadecanoyl-phosphatidylserine decarboxylase (rxn10237): 2 H+ + Diisohexadecanoylphosphatidylserine <=> CO2 + Diisohexadecanoylphosphatidylethanolamine. EC 4.1.1.65
PSD_HP (rxn10907): H+ + PhosphatidylserineHpspecific <=> CO2 + PhosphatidylethanolamineHpspecific. EC 4.1.1.65; also called PhosphatidylserinedecarboxylaseHpspecific; not balanced as written (CPDFORMERROR)
phosphatidylserine decarboxylase (rxn20567): H+ + L-1-PHOSPHATIDYL-SERINE <=> CO2 + L-1-PHOSPHATIDYL-ETHANOLAMINE. EC 4.1.1.65; MetaCyc PHOSPHASERDECARB-RXN; also called PS decarboxylase; phosphatidyl-L-serine carboxy-lyase; phosphatidyl-L-serine carboxy-lyase (phosphatidylethanolamine-forming)
phosphatidylserine decarboxylase (rxn20568): H+ + L-1-PHOSPHATIDYL-SERINE <=> CO2 + L-1-PHOSPHATIDYL-ETHANOLAMINE. EC 4.1.1.65; MetaCyc PHOSPHASERDECARB-RXN; also called PS decarboxylase; phosphatidyl-L-serine carboxy-lyase; phosphatidyl-L-serine carboxy-lyase (phosphatidylethanolamine-forming); obsolete duplicate of rxn20567
phosphatidylserine decarboxylase (rxn36958): H+ + phosphatidylserine (dioctadecanoyl, n-C18:0) => CO2 + phosphatidylethanolamine (dioctadecanoyl, n-C18:0). EC 4.1.1.65; MetaCyc PHOSPHASERDECARB-RXN; also called PS decarboxylase; phosphatidyl-L-serine carboxy-lyase; phosphatidyl-L-serine carboxy-lyase (phosphatidylethanolamine-forming)
phosphatidylserine decarboxylase (rxn36959): H+ + 1,2-dipalmitoyl-phosphatidylserine => CO2 + 1,2-dipalmitoyl-phosphatidyl-ethanolamine. EC 4.1.1.65; MetaCyc PHOSPHASERDECARB-RXN; also called PS decarboxylase; phosphatidyl-L-serine carboxy-lyase; phosphatidyl-L-serine carboxy-lyase (phosphatidylethanolamine-forming)
phosphatidylserine decarboxylase (rxn36960): H+ + 1-Hexadecanoyl-2-(9Z-octadecenoyl)-sn-glycero-3-phosphoserine => CO2 + 1-Hexadecanoyl-2-(9Z-octadecenoyl)-sn-glycero-3-phosphoethanolamine. EC 4.1.1.65; MetaCyc PHOSPHASERDECARB-RXN; also called PS decarboxylase; phosphatidyl-L-serine carboxy-lyase; phosphatidyl-L-serine carboxy-lyase (phosphatidylethanolamine-forming)
phosphatidylserine decarboxylase (rxn36961): H+ + 1-16:0-2-18:2-phosphatidylserine => CO2 + 1-16:0-2-18:2-phosphatidylethanolamine. EC 4.1.1.65; MetaCyc PHOSPHASERDECARB-RXN; also called PS decarboxylase; phosphatidyl-L-serine carboxy-lyase; phosphatidyl-L-serine carboxy-lyase (phosphatidylethanolamine-forming)
phosphatidylserine decarboxylase (rxn36962): H+ + 1-16:0-2-18:3-phosphatidylserine => CO2 + 1-16:0-2-18:3-phosphatidylethanolamine. EC 4.1.1.65; MetaCyc PHOSPHASERDECARB-RXN; also called PS decarboxylase; phosphatidyl-L-serine carboxy-lyase; phosphatidyl-L-serine carboxy-lyase (phosphatidylethanolamine-forming)